cyanidin 3-O-(6-O-beta-D-glucosyl-2-O-beta-D-xylosyl-beta-D-galactoside) (cpd34083) in ModelSEED biochemistry

formula C32H38O20, charge 0, mass 742.64; SMILES [O-]c1cc(O)cc2[o+]c(-c3ccc(O)c(O)c3)c(O[C@@H]3O[C@H](CO[C@@H]4O[C@H](CO)[C@@H](O)[C@H](O)[C@H]4O)[C@H](O)[C@H](O)[C@H]3O[C@@H]3OC[C@@H](O)[C@H](O)[C@H]3O)cc12; InChIKey RAHCBDLMLRVOBZ-KMLVFDMGSA-N

Synonyms: 2-(3,4-dihydroxyphenyl)-3-{[beta-D-glucopyranosyl-(1->6)-[beta-D-xylopyranosyl-(1->2)]-beta-D-galactopyranosyl]oxy}-7-hydroxychromenium-5-olate; cyanidin 3-O-(6-O-glucosyl-2-O-xylosylgalactoside) betaine; cyanidin 3-O-(6-O-glucosyl-2-O-xylosylgalactoside) zwitterion; cyanidin 3-O-[beta-D-glucosyl-(1->6)]-[beta-D-xylosyl-(1->2)]-beta-D-galactoside

MetaCyc CPD-14999; ChEBI 77771

Formed in:
- UDP-glucose + cyanidin 3-O-(beta-D-xylosyl-(1->2)-beta-D-galactoside) <=> UDP + H+ + cyanidin 3-O-(6-O-beta-D-glucosyl-2-O-beta-D-xylosyl-beta-D-galactoside) (rxn47803)
Consumed in:
- 1-Feruloyl-D-glucose + cyanidin 3-O-(6-O-beta-D-glucosyl-2-O-beta-D-xylosyl-beta-D-galactoside) <=> D-Glucose + H+ + cyanidin O-O-[6-O-(6-O-feruloyl-beta-D-glucosyl)-2-O-beta-D-xylosyl-beta-D-galactoside] (rxn42790, EC 2.3.1.213)
- 1-O-coumaroyl-beta-D-glucose + cyanidin 3-O-(6-O-beta-D-glucosyl-2-O-beta-D-xylosyl-beta-D-galactoside) <=> D-Glucose + H+ + cyanidin O-O-[6-O-(6-O-4-hydroxycinnamoyl-beta-D-glucosyl)-2-O-beta-D-xylosyl-beta-D-galactoside] (rxn45635)
- 1-O-Sinapoyl-beta-D-glucose + cyanidin 3-O-(6-O-beta-D-glucosyl-2-O-beta-D-xylosyl-beta-D-galactoside) <=> D-Glucose + H+ + cyanidin O-O-[6-O-(6-O-sinapoyl-beta-D-glucosyl)-2-O-beta-D-xylosyl-beta-D-galactoside] (rxn46051)
- p-Coumaroyl-D-glucose + cyanidin 3-O-(6-O-beta-D-glucosyl-2-O-beta-D-xylosyl-beta-D-galactoside) <=> H+ + beta-D-Glucose + cyanidin 3-O-[6-O-(6-O-4-hydroxycinnamoyl-beta-D-glucosyl)-2-O-beta-D-xylosyl-beta-D-galactoside] (rxn50385)